Thiamine diphosphate biosynthesis in Pseudomonas savastanoi pv. phaseolicola (strain 1448A / Race 6) (Pseudomonas syringae pv. phaseolicola (strain 1448A / Race 6))

Class: Cofactor biosynthesis

Member: Phosphomethylpyrimidine synthase, gene thiC (PSPPH_0535), UniProt Q48P32, EC 4.1.99.17
  5-amino-1-(5-phospho-beta-D-ribosyl)imidazole + S-adenosyl-L-methionine = 4-amino-2-methyl-5-(phosphooxymethyl)pyrimidine + CO + 5'-deoxyadenosine + formate + L-methionine + 3 H(+) [RHEA:24840]
  Cofactors: [4Fe-4S] cluster
  Evidence for the pathway: by sequence model
Member: Thiazole synthase, gene thiG (PSPPH_4774), UniProt Q48CL9, EC 2.8.1.10
  [ThiS sulfur-carrier protein]-C-terminal-Gly-aminoethanethioate + 2-iminoacetate + 1-deoxy-D-xylulose 5-phosphate = [ThiS sulfur-carrier protein]-C-terminal Gly-Gly + 2-[(2R,5Z)-2-carboxy-4-methylthiazol-5(2H)-ylidene]ethyl phosphate + 2 H2O + H(+) [RHEA:26297]
  Location: Cytoplasm
  Function: Catalyzes the rearrangement of 1-deoxy-D-xylulose 5-phosphate (DXP) to produce the thiazole phosphate moiety of thiamine. Sulfur is provided by the thiocarboxylate moiety of the carrier protein ThiS. In vitro, sulfur can be provided by H(2)S.
  Evidence for the pathway: by sequence model

Sub-pathway: thiamine phosphate from 4-amino-2-methyl-5-diphosphomethylpyrimidine and 4-methyl-5-(2-phosphoethyl)-thiazole
Step 1 of 1: Thiamine-phosphate synthase, gene thiE (PSPPH_4383), UniProt Q48DP2, EC 2.5.1.3
  2-[(2R,5Z)-2-carboxy-4-methylthiazol-5(2H)-ylidene]ethyl phosphate + 4-amino-2-methyl-5-(diphosphooxymethyl)pyrimidine + 2 H(+) = thiamine phosphate + CO2 + diphosphate [RHEA:47844]
  2-(2-carboxy-4-methylthiazol-5-yl)ethyl phosphate + 4-amino-2-methyl-5-(diphosphooxymethyl)pyrimidine + 2 H(+) = thiamine phosphate + CO2 + diphosphate [RHEA:47848]
  4-methyl-5-(2-phosphooxyethyl)-thiazole + 4-amino-2-methyl-5-(diphosphooxymethyl)pyrimidine + H(+) = thiamine phosphate + diphosphate [RHEA:22328]
  Cofactors: Mg(2+)
  Function: Condenses 4-methyl-5-(beta-hydroxyethyl)thiazole monophosphate (THZ-P) and 2-methyl-4-amino-5-hydroxymethyl pyrimidine pyrophosphate (HMP-PP) to form thiamine monophosphate (TMP).
  Evidence for the pathway: by sequence model
